Pathway: galactose metabolism
Organism: Salmonella gallinarum (strain 287/91 / NCTC 13346)

Class: Carbohydrate metabolism

Member: Galactokinase, gene galK (SG0752), UniProt B5R741, EC 2.7.1.6
  alpha-D-galactose + ATP = alpha-D-galactose 1-phosphate + ADP + H(+) [RHEA:13553]
  Location: Cytoplasm
  Function: Catalyzes the transfer of the gamma-phosphate of ATP to D-galactose to form alpha-D-galactose-1-phosphate (Gal-1-P).
  Evidence for the pathway: by sequence model
